A compound

[Properties]
Formula: C28H40O7
Exact mass: 488.2774
Mol weight: 488.61

[Classification]
Lipids > ST  Sterol lipids > ST02 Steroids > ST0203 C21 steroids (gluco/mineralocorticoids, progestogins) and derivatives

This compound is Hydrocortisone butyrate propionate.
KEGG compound C13358
Also called: Hydrocortisone buteprate; Hydrocortisone probutate

[Comment]
Same as: D01886

[Cross-references]
CAS: 72590-77-3
PubChem: 586102
ChEBI: 31675
LIPIDMAPS: LMST02030128
NIKKAJI: J68.592E
